Carbon Tetrachloride (part 15 of 15)
Mus musculus, Comparative Toxicogenomics Database, MeSH D002251

- Chenodeoxycholic Acid inhibits the reaction [[Carbon Tetrachloride results in increased positive regulation of bile acid secretion] which results in increased abundance of Bile Acids and Salts], in Liver, Serum (PMID 25747392)
- alisol B 23-acetate promotes the reaction [Carbon Tetrachloride results in increased positive regulation of cell population proliferation], in Liver (PMID 25747392)
- Carbon Tetrachloride results in increased positive regulation of cell population proliferation, in Liver (PMID 25747392)
- Chenodeoxycholic Acid promotes the reaction [Carbon Tetrachloride results in increased positive regulation of cell population proliferation], in Liver (PMID 25747392)
- Carbon Tetrachloride results in increased positive regulation of cellular extravasation, in Liver, Leukocytes (PMID 30538632, 33069761)
- CXCL14 mRNA promotes the reaction [Carbon Tetrachloride results in increased positive regulation of cellular extravasation], in Liver, Leukocytes (PMID 33069761)
- GPR137B-PS mRNA promotes the reaction [Carbon Tetrachloride results in increased positive regulation of cellular extravasation], in Liver, Leukocytes (PMID 33069761)
- STF 083010 inhibits the reaction [Carbon Tetrachloride results in increased positive regulation of cellular extravasation], in Liver, Leukocytes (PMID 30538632)
- alisol B 23-acetate inhibits the reaction [Carbon Tetrachloride results in increased positive regulation of collagen biosynthetic process], in Liver (PMID 37573684)
- alisol B inhibits the reaction [[Dietary Fats co-treated with Carbon Tetrachloride] results in increased positive regulation of collagen biosynthetic process], in Liver (PMID 35745142)
- Carbon Tetrachloride results in increased positive regulation of collagen biosynthetic process, in Liver (PMID 27865848, 30538632, 37573684)
- Carbon Tetrachloride results in increased positive regulation of collagen biosynthetic process, in Liver, Hepatocytes (PMID 33069761)
- [Carbon Tetrachloride results in increased positive regulation of collagen biosynthetic process] which results in increased abundance of Hydroxyproline, in Liver, Hepatocytes (PMID 33069761)
- Colchicine inhibits the reaction [Carbon Tetrachloride results in increased positive regulation of collagen biosynthetic process], in Liver (PMID 37573684)
- CXCL14 mRNA promotes the reaction [Carbon Tetrachloride results in increased positive regulation of collagen biosynthetic process], in Liver, Hepatocytes (PMID 33069761)
- CXCL14 mRNA promotes the reaction [[Carbon Tetrachloride results in increased positive regulation of collagen biosynthetic process] which results in increased abundance of Hydroxyproline], in Liver, Hepatocytes (PMID 33069761)
- [Dietary Fats co-treated with Carbon Tetrachloride] results in increased positive regulation of collagen biosynthetic process, in Liver (PMID 35745142)
- GPR137B-PS mRNA promotes the reaction [Carbon Tetrachloride results in increased positive regulation of collagen biosynthetic process], in Liver, Hepatocytes (PMID 33069761)
- GPR137B-PS mRNA promotes the reaction [[Carbon Tetrachloride results in increased positive regulation of collagen biosynthetic process] which results in increased abundance of Hydroxyproline], in Liver, Hepatocytes (PMID 33069761)
- pregna-4,17-diene-3,16-dione inhibits the reaction [alisol B 23-acetate inhibits the reaction [Carbon Tetrachloride results in increased positive regulation of collagen biosynthetic process]], in Liver (PMID 37573684)
- RDH13 protein promotes the reaction [Carbon Tetrachloride results in increased positive regulation of collagen biosynthetic process], in Liver (PMID 27865848)
- STF 083010 inhibits the reaction [Carbon Tetrachloride results in increased positive regulation of collagen biosynthetic process], in Liver (PMID 30538632)
- Carbon Tetrachloride results in increased positive regulation of collagen fibril organization, in Liver (PMID 28527913)
- Carbon Tetrachloride results in increased positive regulation of collagen fibril organization, in Liver, Hepatocytes (PMID 33069761)
- CXCL14 mRNA promotes the reaction [Carbon Tetrachloride results in increased positive regulation of collagen fibril organization], in Liver, Hepatocytes (PMID 33069761)
- GPR137B-PS mRNA promotes the reaction [Carbon Tetrachloride results in increased positive regulation of collagen fibril organization], in Liver, Hepatocytes (PMID 33069761)
- VWF gene mutant form inhibits the reaction [Carbon Tetrachloride results in increased positive regulation of collagen fibril organization], in Liver (PMID 28527913)
- Carbon Tetrachloride results in increased positive regulation of cytokine production involved in inflammatory response, in Liver (PMID 39164375)
- lactucin inhibits the reaction [Carbon Tetrachloride results in increased positive regulation of cytokine production involved in inflammatory response], in Liver (PMID 39164375)
- Carbon Tetrachloride results in increased positive regulation of epithelial to mesenchymal transition, in Liver (PMID 32659284)
- MICAL2 mRNA promotes the reaction [Carbon Tetrachloride results in increased positive regulation of epithelial to mesenchymal transition], in Liver (PMID 32659284)
- MIR203 mRNA inhibits the reaction [Carbon Tetrachloride results in increased positive regulation of epithelial to mesenchymal transition], in Liver (PMID 32659284)
- SHC1 protein promotes the reaction [Carbon Tetrachloride results in increased positive regulation of epithelial to mesenchymal transition], in Liver (PMID 32659284)
- Carbon Tetrachloride results in increased positive regulation of extracellular matrix constituent secretion, in Liver (PMID 32659284)
- MICAL2 mRNA promotes the reaction [Carbon Tetrachloride results in increased positive regulation of extracellular matrix constituent secretion], in Liver (PMID 32659284)
- MIR203 mRNA inhibits the reaction [Carbon Tetrachloride results in increased positive regulation of extracellular matrix constituent secretion], in Liver (PMID 32659284)
- SHC1 protein promotes the reaction [Carbon Tetrachloride results in increased positive regulation of extracellular matrix constituent secretion], in Liver (PMID 32659284)
- Carbon Tetrachloride results in decreased positive regulation of glutathione peroxidase activity, in Liver (PMID 25445725)
- Lipids inhibits the reaction [Carbon Tetrachloride results in decreased positive regulation of glutathione peroxidase activity], in Liver (PMID 25445725)
- Carbon Tetrachloride results in increased positive regulation of hepatic stellate cell activation, in Hepatic Stellate Cells (PMID 27601294)
- Carbon Tetrachloride results in increased positive regulation of hepatic stellate cell activation, in Liver (PMID 27477297, 27865848, 28527913)
- Carbon Tetrachloride results in increased positive regulation of hepatic stellate cell activation, in Hepatic Stellate Cells, Cell Line (PMID 33069761)
- NFE2L2 protein promotes the reaction [tetramethylpyrazine inhibits the reaction [Carbon Tetrachloride results in increased positive regulation of hepatic stellate cell activation]], in Liver (PMID 27477297)
- Quercetin inhibits the reaction [Carbon Tetrachloride results in increased positive regulation of hepatic stellate cell activation], in Hepatic Stellate Cells (PMID 27601294)
- RDH13 protein promotes the reaction [Carbon Tetrachloride results in increased positive regulation of hepatic stellate cell activation], in Liver (PMID 27865848)
- [Tetrachlorodibenzodioxin co-treated with Carbon Tetrachloride] results in increased positive regulation of hepatic stellate cell activation, in Liver (PMID 27693115)
- tetramethylpyrazine inhibits the reaction [Carbon Tetrachloride results in increased positive regulation of hepatic stellate cell activation], in Liver (PMID 27477297)
- VWF gene mutant form inhibits the reaction [Carbon Tetrachloride results in increased positive regulation of hepatic stellate cell activation], in Liver (PMID 28527913)
- Carbon Tetrachloride results in increased positive regulation of hydrogen peroxide biosynthetic process, in Liver (PMID 32659284)
- alisol B 23-acetate inhibits the reaction [Carbon Tetrachloride results in increased positive regulation of inflammatory response], in Liver (PMID 37573684)
- alisol B inhibits the reaction [[Dietary Fats co-treated with Carbon Tetrachloride] results in increased positive regulation of inflammatory response], in Liver (PMID 35745142)
- Carbon Tetrachloride results in increased positive regulation of inflammatory response, in Liver (PMID 37573684)
- Colchicine inhibits the reaction [Carbon Tetrachloride results in increased positive regulation of inflammatory response], in Liver (PMID 37573684)
- [Dietary Fats co-treated with Carbon Tetrachloride] results in increased positive regulation of inflammatory response, in Liver (PMID 35745142)
- Carbon Tetrachloride results in decreased positive regulation of mitochondrial membrane potential, in Liver (PMID 25445725)
- Lipids inhibits the reaction [Carbon Tetrachloride results in decreased positive regulation of mitochondrial membrane potential], in Liver (PMID 25445725)
- Carbon Tetrachloride results in increased positive regulation of necrotic cell death, in Liver, Hepatocytes (PMID 33069761)
- CXCL14 mRNA promotes the reaction [Carbon Tetrachloride results in increased positive regulation of necrotic cell death], in Liver, Hepatocytes (PMID 33069761)
- GPR137B-PS mRNA promotes the reaction [Carbon Tetrachloride results in increased positive regulation of necrotic cell death], in Liver, Hepatocytes (PMID 33069761)
- Carbon Tetrachloride results in increased positive regulation of NIK/NF-kappaB signaling, in Liver (PMID 27601294)
- [Carbon Tetrachloride results in increased positive regulation of NIK/NF-kappaB signaling] which affects the localization of RELA protein, in Liver (PMID 27601294)
- Quercetin inhibits the reaction [Carbon Tetrachloride results in increased positive regulation of NIK/NF-kappaB signaling], in Liver (PMID 27601294)
- Quercetin inhibits the reaction [[Carbon Tetrachloride results in increased positive regulation of NIK/NF-kappaB signaling] which affects the localization of RELA protein], in Liver (PMID 27601294)
- Carbon Tetrachloride results in increased positive regulation of protein export from nucleus, in Hepatocytes (PMID 27601294)
- [Carbon Tetrachloride results in increased positive regulation of protein export from nucleus] which affects the localization of HMGB1 protein, in Hepatocytes (PMID 27601294)
- Quercetin inhibits the reaction [Carbon Tetrachloride results in increased positive regulation of protein export from nucleus], in Hepatocytes (PMID 27601294)
- Quercetin inhibits the reaction [[Carbon Tetrachloride results in increased positive regulation of protein export from nucleus] which affects the localization of HMGB1 protein], in Hepatocytes (PMID 27601294)
- Carbon Tetrachloride results in increased positive regulation of protein localization to nucleus, in Liver (PMID 32289347)
- [Carbon Tetrachloride results in increased positive regulation of protein localization to nucleus] which affects the localization of AHR protein, in Liver (PMID 32289347)
- IDO2 gene mutant form inhibits the reaction [Carbon Tetrachloride results in increased positive regulation of protein localization to nucleus], in Liver (PMID 32289347)
- IDO2 gene mutant form inhibits the reaction [[Carbon Tetrachloride results in increased positive regulation of protein localization to nucleus] which affects the localization of AHR protein], in Liver (PMID 32289347)
- alisol B 23-acetate inhibits the reaction [Carbon Tetrachloride results in increased positive regulation of reactive oxygen species biosynthetic process], in Liver (PMID 37573684)
- Carbon Tetrachloride results in increased positive regulation of reactive oxygen species biosynthetic process, in Liver (PMID 25445725, 37573684)
- Colchicine inhibits the reaction [Carbon Tetrachloride results in increased positive regulation of reactive oxygen species biosynthetic process], in Liver (PMID 37573684)
- Lipids inhibits the reaction [Carbon Tetrachloride results in increased positive regulation of reactive oxygen species biosynthetic process], in Liver (PMID 25445725)
- pregna-4,17-diene-3,16-dione inhibits the reaction [alisol B 23-acetate inhibits the reaction [Carbon Tetrachloride results in increased positive regulation of reactive oxygen species biosynthetic process]], in Liver (PMID 37573684)
- Carbon Tetrachloride results in increased positive regulation of release of cytochrome c from mitochondria, in Liver (PMID 25445725)
- Carbon Tetrachloride results in increased positive regulation of release of cytochrome c from mitochondria, in Mitochondria, Liver (PMID 27318789)
- Lipids inhibits the reaction [Carbon Tetrachloride results in increased positive regulation of release of cytochrome c from mitochondria], in Liver (PMID 25445725)
- N-(oxo-5,6-dihydrophenanthridin-2-yl)-N,N-dimethylacetamide hydrochloride inhibits the reaction [Carbon Tetrachloride results in increased positive regulation of release of cytochrome c from mitochondria], in Mitochondria, Liver (PMID 27318789)
- puerarin inhibits the reaction [Carbon Tetrachloride results in increased positive regulation of release of cytochrome c from mitochondria], in Mitochondria, Liver (PMID 27318789)
- alisol B inhibits the reaction [[Dietary Fats co-treated with Carbon Tetrachloride] results in increased positive regulation of sequestering of triglyceride], in Liver (PMID 35745142)
- [Dietary Fats co-treated with Carbon Tetrachloride] results in increased positive regulation of sequestering of triglyceride, in Liver (PMID 35745142)
- Carbon Tetrachloride results in decreased positive regulation of superoxide dismutase activity, in Liver (PMID 25445725)
- Lipids inhibits the reaction [Carbon Tetrachloride results in decreased positive regulation of superoxide dismutase activity], in Liver (PMID 25445725)
- Carbon Tetrachloride results in increased positive regulation of tryptophan metabolic process, in Liver (PMID 32289347)
- [Carbon Tetrachloride results in increased positive regulation of tryptophan metabolic process] which results in increased abundance of Kynurenine, in Liver (PMID 32289347)
- Carbon Tetrachloride affects positive regulation of tumor necrosis factor production, in Serum (PMID 24381012)
- Carbon Tetrachloride results in increased proline biosynthetic process, in Portal Vein, Plasma (PMID 26639393)
- Carbon Tetrachloride results in increased proline biosynthetic process, in Hepatic Veins, Plasma (PMID 26639393)
- Carbon Tetrachloride results in increased proline biosynthetic process, in Heart, Blood (PMID 26639393)
- Carbon Tetrachloride results in increased protein lipidation, in Liver (PMID 31919559)
- Carbon Tetrachloride results in increased protein modification process, in Liver (PMID 3105541)
- Methoxsalen inhibits the reaction [Carbon Tetrachloride results in increased protein modification process], in Liver (PMID 3105541)
- Anthocyanins inhibits the reaction [Carbon Tetrachloride results in increased protein oxidation], in Liver (PMID 30056145)
- Carbon Tetrachloride results in increased protein oxidation, in Liver (PMID 26102008, 30056145)
- puag-haad inhibits the reaction [Carbon Tetrachloride results in increased protein oxidation], in Liver (PMID 26102008)
- Carbon Tetrachloride results in increased protein ubiquitination, in Liver (PMID 31919559)
- Carbon Tetrachloride results in increased pyruvate biosynthetic process, in Portal Vein, Plasma (PMID 26639393)
- Carbon Tetrachloride results in increased pyruvate biosynthetic process, in Hepatic Veins, Plasma (PMID 26639393)
- Carbon Tetrachloride results in increased pyruvate biosynthetic process, in Heart, Blood (PMID 26639393)
- 2-morpholin-4-yl-6-thianthren-1-yl-pyran-4-one promotes the reaction [Carbon Tetrachloride results in increased reactive oxygen species biosynthetic process], in Hep G2 Cells (PMID 36526012)
- Carbon Tetrachloride results in increased reactive oxygen species biosynthetic process, in Liver (PMID 26218279, 30368983)
- Carbon Tetrachloride results in increased reactive oxygen species biosynthetic process, in Kidney (PMID 29522708)
- [Carbon Tetrachloride results in increased susceptibility to Artesunate] which results in increased reactive oxygen species biosynthetic process, in Hepatic Stellate Cells (PMID 30551460)
- Quercetin inhibits the reaction [Carbon Tetrachloride results in increased reactive oxygen species biosynthetic process], in Liver (PMID 26218279)
- Rutin inhibits the reaction [Carbon Tetrachloride results in increased reactive oxygen species biosynthetic process], in Kidney (PMID 29522708)
- SIRT3 protein affects the reaction [Carbon Tetrachloride results in increased reactive oxygen species biosynthetic process], in Liver (PMID 30368983)
- Carbon Tetrachloride affects regulation of bone mineralization, in Bone and Bones (PMID 24381012)
- Carbon Tetrachloride results in increased regulation of cell cycle, in Liver (PMID 25445725)
- Lipids inhibits the reaction [Carbon Tetrachloride results in increased regulation of cell cycle], in Liver (PMID 25445725)
- Carbon Tetrachloride affects regulation of macrophage differentiation, in Liver (PMID 30056145)
- Carbon Tetrachloride affects regulation of mitochondrial membrane potential, in Liver (PMID 23279844)
- Flavonoids inhibits the reaction [Carbon Tetrachloride results in increased regulation of mitochondrial membrane potential], in Liver (PMID 23279844)
- Plant Extracts inhibits the reaction [Carbon Tetrachloride results in increased regulation of mitochondrial membrane potential], in Liver (PMID 23279844)
- Carbon Tetrachloride results in increased release of cytochrome c from mitochondria, in Kidney (PMID 29522708)
- Rutin inhibits the reaction [Carbon Tetrachloride results in increased release of cytochrome c from mitochondria], in Kidney (PMID 29522708)
- 1-trifluoromethoxyphenyl-3-(1-propionylpiperidine-4-yl)urea inhibits the reaction [Carbon Tetrachloride results in increased response to endoplasmic reticulum stress], in Liver (PMID 25827057)
- Carbon Tetrachloride results in increased response to endoplasmic reticulum stress, in Liver (PMID 25827057)
- Carbon Tetrachloride affects response to oxidative stress, in Liver (PMID 23279844)
- Carbon Tetrachloride results in increased response to oxidative stress, in Liver (PMID 23994094)
- Flavonoids inhibits the reaction [Carbon Tetrachloride affects response to oxidative stress], in Liver (PMID 23279844)
- Plant Extracts inhibits the reaction [Carbon Tetrachloride affects response to oxidative stress], in Liver (PMID 23279844)
- Plant Extracts inhibits the reaction [Carbon Tetrachloride results in increased response to oxidative stress], in Liver (PMID 23994094)
- Saponins inhibits the reaction [Carbon Tetrachloride results in increased response to oxidative stress], in Liver (PMID 23994094)
- Carbon Tetrachloride affects response to toxic substance, in Liver (PMID 23279844)
- Carbon Tetrachloride results in increased response to toxic substance, in Serum (PMID 23994094)
- Flavonoids inhibits the reaction [Carbon Tetrachloride affects response to toxic substance], in Liver (PMID 23279844)
- Plant Extracts inhibits the reaction [Carbon Tetrachloride affects response to toxic substance], in Liver (PMID 23279844)
- Plant Extracts inhibits the reaction [Carbon Tetrachloride results in increased response to toxic substance], in Serum (PMID 23994094)
- Saponins inhibits the reaction [Carbon Tetrachloride results in increased response to toxic substance], in Serum (PMID 23994094)
- Carbidopa inhibits the reaction [[Carbon Tetrachloride affects serotonin metabolic process] which results in increased abundance of Serotonin], in Liver (PMID 35202708)
- Carbidopa promotes the reaction [sarpogrelate inhibits the reaction [[Carbon Tetrachloride affects serotonin metabolic process] which results in increased abundance of Serotonin]], in Liver (PMID 35202708)
- Carbon Tetrachloride affects serotonin metabolic process, in Liver (PMID 35202708)
- [Carbon Tetrachloride affects serotonin metabolic process] which results in increased abundance of Serotonin, in Liver (PMID 35202708)
- sarpogrelate inhibits the reaction [[Carbon Tetrachloride affects serotonin metabolic process] which results in increased abundance of Serotonin], in Liver (PMID 35202708)
- sarpogrelate promotes the reaction [Carbidopa inhibits the reaction [[Carbon Tetrachloride affects serotonin metabolic process] which results in increased abundance of Serotonin]], in Liver (PMID 35202708)
- bifendate inhibits the reaction [Carbon Tetrachloride results in decreased superoxide dismutase activity], in Liver (PMID 24975834)
- bifendate inhibits the reaction [Carbon Tetrachloride results in decreased superoxide dismutase activity], in Serum (PMID 24975834)
- Carbon Tetrachloride results in decreased superoxide dismutase activity, in Liver (PMID 24717679, 24973642, 24975834)
- Carbon Tetrachloride results in decreased superoxide dismutase activity, in Kidney (PMID 34029542)
- Carbon Tetrachloride results in decreased superoxide dismutase activity, in Serum (PMID 24975834)
- [Carbon Tetrachloride results in decreased superoxide dismutase activity] which results in decreased activity of SOD2 protein, in Liver (PMID 30368983)
- Colchicine inhibits the reaction [Carbon Tetrachloride results in decreased superoxide dismutase activity], in Liver (PMID 38348705)
- ganoderic acid A inhibits the reaction [Carbon Tetrachloride results in decreased superoxide dismutase activity], in Kidney (PMID 34029542)
- ginsenoside Rg1 inhibits the reaction [Carbon Tetrachloride results in decreased superoxide dismutase activity], in Liver (PMID 29964319)
- mangostin inhibits the reaction [Carbon Tetrachloride results in decreased superoxide dismutase activity], in Liver (PMID 30502394)
- Metformin inhibits the reaction [Carbon Tetrachloride results in decreased superoxide dismutase activity], in Liver (PMID 24717679)
- Plant Extracts inhibits the reaction [Carbon Tetrachloride results in decreased superoxide dismutase activity], in Liver (PMID 24973642)
- Quercetin inhibits the reaction [Carbon Tetrachloride results in decreased superoxide dismutase activity], in Liver (PMID 26218279)
- SIRT3 protein affects the reaction [Carbon Tetrachloride results in decreased superoxide dismutase activity], in Liver (PMID 30368983)
- SIRT3 protein affects the reaction [[Carbon Tetrachloride results in decreased superoxide dismutase activity] which results in decreased activity of SOD2 protein], in Liver (PMID 30368983)
- sulforaphane inhibits the reaction [Carbon Tetrachloride results in decreased superoxide dismutase activity], in Liver (PMID 29964319)
- tanshinone inhibits the reaction [Carbon Tetrachloride results in decreased superoxide dismutase activity], in Liver (PMID 38348705)
- Carbon Tetrachloride affects taurine metabolic process, in Liver (PMID 36310519)
- [Carbon Tetrachloride affects taurine metabolic process] which results in decreased abundance of Taurine, in Liver (PMID 36310519)
- Taurine inhibits the reaction [[Carbon Tetrachloride affects taurine metabolic process] which results in decreased abundance of Taurine], in Liver (PMID 36310519)
- delta(9)-tetrahydrocannabinolic acid inhibits the reaction [Carbon Tetrachloride results in increased T cell extravasation], in Liver, T-Lymphocytes (PMID 33341026)
- Carbon Tetrachloride results in increased triglyceride biosynthetic process, in Liver (PMID 27042213)
- HAS3 protein affects the reaction [Carbon Tetrachloride results in increased triglyceride biosynthetic process], in Liver (PMID 27042213)
- Carbon Tetrachloride results in decreased triglyceride homeostasis, in Blood (PMID 29250925)
- [Carbon Tetrachloride results in decreased triglyceride homeostasis] which results in increased abundance of Triglycerides, in Blood (PMID 29250925)
- cucurbitacin B inhibits the reaction [Carbon Tetrachloride results in decreased triglyceride homeostasis], in Blood (PMID 29250925)
- cucurbitacin B inhibits the reaction [[Carbon Tetrachloride results in decreased triglyceride homeostasis] which results in increased abundance of Triglycerides], in Blood (PMID 29250925)
- Silymarin inhibits the reaction [Carbon Tetrachloride results in decreased triglyceride homeostasis], in Blood (PMID 29250925)
- Silymarin inhibits the reaction [[Carbon Tetrachloride results in decreased triglyceride homeostasis] which results in increased abundance of Triglycerides], in Blood (PMID 29250925)
- Carbon Tetrachloride results in increased tryptophan biosynthetic process, in Portal Vein, Plasma (PMID 26639393)
- Carbon Tetrachloride results in increased tryptophan biosynthetic process, in Hepatic Veins, Plasma (PMID 26639393)
- Carbon Tetrachloride results in increased tryptophan biosynthetic process, in Heart, Blood (PMID 26639393)
- Carbon Tetrachloride results in increased tyrosine biosynthetic process, in Portal Vein, Plasma (PMID 26639393)
- Carbon Tetrachloride results in increased tyrosine biosynthetic process, in Hepatic Veins, Plasma (PMID 26639393)
- Carbon Tetrachloride results in increased tyrosine biosynthetic process, in Heart, Blood (PMID 26639393)
- Carbon Tetrachloride results in increased urate biosynthetic process, in Serum (PMID 29522708)
- Rutin inhibits the reaction [Carbon Tetrachloride results in increased urate biosynthetic process], in Serum (PMID 29522708)
- Carbon Tetrachloride affects urate metabolic process, in Serum (PMID 34029542)
- [Carbon Tetrachloride affects urate metabolic process] which results in increased abundance of Uric Acid, in Serum (PMID 34029542)
- ganoderic acid A inhibits the reaction [[Carbon Tetrachloride affects urate metabolic process] which results in increased abundance of Uric Acid], in Serum (PMID 34029542)
- Carbon Tetrachloride results in decreased urea cycle, in Hepatocytes, Cells, Cultured (PMID 26639393)
- Carbon Tetrachloride affects urea metabolic process, in Serum (PMID 29522708, 34029542)
- [Carbon Tetrachloride affects urea metabolic process] which results in increased abundance of Urea, in Serum (PMID 34029542)
- ganoderic acid A inhibits the reaction [[Carbon Tetrachloride affects urea metabolic process] which results in increased abundance of Urea], in Serum (PMID 34029542)
- Rutin inhibits the reaction [Carbon Tetrachloride affects urea metabolic process], in Serum (PMID 29522708)
- Carbon Tetrachloride affects vitamin D metabolic process (PMID 24381012)
- [[Carbon Tetrachloride results in decreased expression of [CYP27A1 co-treated with CYP2R1 co-treated with GC]] co-treated with [Carbon Tetrachloride results in increased expression of DHCR7]] affects vitamin D metabolic process, in Serum (PMID 24381012)
- [Methoxsalen results in decreased xenobiotic metabolic process] which results in decreased chemical synthesis of Carbon Tetrachloride metabolite, in Liver (PMID 3105541)
